GSK2879552
Homo sapiens, Comparative Toxicogenomics Database, MeSH C000602008

Effects on cell and tissue processes:
- GSK2879552 results in increased activation of cysteine-type endopeptidase activity involved in apoptotic process, in Cell Line, Tumor (PMID 30514804)
- Tretinoin promotes the reaction [GSK2879552 results in increased activation of cysteine-type endopeptidase activity involved in apoptotic process], in Cell Line, Tumor (PMID 30514804)
- GSK2879552 inhibits the reaction [KDM1A protein results in increased histone H3-K9 demethylation], in Melanocytes, Cell Line, Tumor (PMID 29438700)
- GSK2879552 inhibits the reaction [KDM1A protein results in increased negative regulation of cellular senescence], in Melanocytes, Cell Line, Tumor (PMID 29438700)
- GSK2879552 results in increased positive regulation of cell differentiation, in Cell Line, Tumor (PMID 30514804)
- Tretinoin promotes the reaction [GSK2879552 results in increased positive regulation of cell differentiation], in Cell Line, Tumor (PMID 30514804)
